Ligand: BML-281
Type: synthetic organic

Targets:
- histone deacetylase 1 [HDAC1] (inhibitor, inhibition; pIC50 7.0; human; PMID 18642892)
- histone deacetylase 10 [HDAC10] (inhibitor, inhibition; pIC50 7.6; human; PMID 18642892)
- histone deacetylase 2 [HDAC2] (inhibitor, inhibition; pIC50 6.6; human; PMID 18642892)
- histone deacetylase 3 [HDAC3] (inhibitor, inhibition, selective; pIC50 8.7; human; PMID 18642892)
- histone deacetylase 6 [HDAC6] (inhibitor, inhibition, selective; pIC50 8.7; human; PMID 18642892)
- histone deacetylase 8 [HDAC8] (inhibitor, inhibition; pIC50 5.1; human; PMID 18642892)